MNXR145231: 4-hydroxy-2-oxopentanoate aldolase(p-xylene)

Reaction: pyruvate (MNXM23) + propanal (MNXM821) = 4-Hydroxy-2-oxohexanoic acid (MNXM728766)
Not balanced or not checked.
EC numbers: 4.1.2; 4.1.2.n4 (Transferred entry: 4.1.2.52); 4.1.3.39 (4-hydroxy-2-oxovalerate aldolase); 4.1.3.43 (4-hydroxy-2-oxohexanoate aldolase)

The same reaction in each source database:
- BiGG HOPNTAL2 (4-hydroxy-2-oxopentanoate aldolase(p-xylene)): Propanal + Pyruvate = 4-Hydroxy-2-oxohexanoic acid
